ic_1306: Tryptophan metabolism
Organism: Escherichia coli CFT073
1 reaction and 1 gene.

reaction | equation | compartment | EC | gene rule | PMID
Tryptophan transaminase | 2-Oxoglutarate + L-Tryptophan <-> L-Glutamate + Indolepyruvate C11H8NO3 | cytosol | 2.6.1.27 | C_RS23830 | -